MNXR180376: TR_met646_c_r

Reaction: 1-(9Z,12Z,15Z-octadecatrienoyl)-2-hexadecanoyl-3-beta-D-galactosyl-sn-glycerol (MNXM9567) [side 1] = 1-(9Z,12Z,15Z-octadecatrienoyl)-2-hexadecanoyl-3-beta-D-galactosyl-sn-glycerol (MNXM9567) [side 2]
Mass and charge balanced. Transport between compartments.

The same reaction in each source database:
- ModelSEED rxn33804 (TR_met646_c_r): 1-(9Z,12Z,15Z-octadecatrienoyl)-2-hexadecanoyl-3-O-beta-D-galactosyl-sn-glycerol [inside] = 1-(9Z,12Z,15Z-octadecatrienoyl)-2-hexadecanoyl-3-O-beta-D-galactosyl-sn-glycerol [outside]
- ModelSEED rxn33808 (TR_met646_c_m): 1-(9Z,12Z,15Z-octadecatrienoyl)-2-hexadecanoyl-3-O-beta-D-galactosyl-sn-glycerol [inside] = 1-(9Z,12Z,15Z-octadecatrienoyl)-2-hexadecanoyl-3-O-beta-D-galactosyl-sn-glycerol [outside]
